Estradiol signalling
Organism: Homo sapiens
Source: CellChatDB v2

Ligand -> receptor pairs (+ joins subunits):
E2 (made or released through CYP19A1) -> ESR1 (non-protein signaling)
E2 (made or released through CYP19A1) -> ESR2 (non-protein signaling)
E2 (made or released through CYP19A1) -> GPER1 (non-protein signaling)
E2 (made or released through CYP19A1) -> NR1I2 (non-protein signaling)
E2 (made or released through HSD17B1) -> ESR1 (non-protein signaling)
E2 (made or released through HSD17B1) -> ESR2 (non-protein signaling)
E2 (made or released through HSD17B1) -> GPER1 (non-protein signaling)
E2 (made or released through HSD17B1) -> NR1I2 (non-protein signaling)

Ligand-side genes: CYP19A1 (Aromatase); HSD17B1 (17-beta-hydroxysteroid dehydrogenase type 1)
Receptor genes: ESR1 (Estrogen receptor); ESR2 (Estrogen receptor beta); GPER1 (G protein-coupled estrogen receptor 1); NR1I2 (Nuclear receptor subfamily 1 group I member 2)